Category: both
Organism: Homo sapiens
Source: Baccin2019, location

Members (11):
BTC, CXCL16, EDA, H3BSR6, HBEGF, KITLG, TGFA, TNF, TNFSF11, TNFSF12, TNFSF13B